MNXR112941: L-tyrosine,iodide:NADP+ oxidoreductase (iodinating)

Reaction: iodide + 3-iodo-L-tyrosine + NADP(+) = H(+) + 3,5-diiodo-L-tyrosine + NADPH
Mass and charge balanced.
Compounds:
- iodide (MNXM1371248; chebi:16382), I, charge -1, SMILES [I-]
- 3-iodo-L-tyrosine (MNXM163676; chebi:59898), C9H10INO3, charge 0, SMILES [NH3+][C@@H](CC1=CC=C(O)C(I)=C1)C(=O)[O-]
- NADP(+) (MNXM5; chebi:58349), C21H25N7O17P3, charge -3, SMILES NC(=O)C1=CC=C[N+]([C@@H]2O[C@H](COP(=O)([O-])OP(=O)([O-])OC[C@H]3O[C@@H](N4C=NC5=C4N=CN=C5N)[C@H](OP(=O)([O-])[O-])[C@@H]3O)[C@@H](O)[C@H]2O)=C1
- H(+) (MNXM1; mnx:PROTON), H, charge 1, SMILES [H+]
- 3,5-diiodo-L-tyrosine (MNXM730786; chebi:57506), C9H8I2NO3, charge -1, SMILES [NH3+][C@@H](CC1=CC(I)=C([O-])C(I)=C1)C(=O)[O-]
- NADPH (MNXM738702; chebi:57783), C21H26N7O17P3, charge -4, SMILES NC(=O)C1=CN([C@@H]2O[C@H](COP(=O)([O-])OP(=O)([O-])OC[C@H]3O[C@@H](N4C=NC5=C4N=CN=C5N)[C@H](OP(=O)([O-])[O-])[C@@H]3O)[C@@H](O)[C@H]2O)C=CC1
EC numbers: 1.21.1.1 (iodotyrosine deiodinase); 1.22.1.1 (Transferred entry: 1.21.1.1)

The same reaction in each source database:
- KEGG R09522 (L-tyrosine,iodide:NADP+ oxidoreductase (iodinating)): 3-Iodo-L-tyrosine + NADP+ + Iodide <=> 3,5-Diiodo-L-tyrosine + NADPH
- MetaCyc RXN-11331 (3,5-diiodo-L-tyrosine deiodinase; DEHAL1; NADP+:L-tyrosine oxidoreductase (iodinating); iodotyrosine dehalogenase 1): 3-iodo-L-tyrosine + iodide + NADP+ <= 3,5-diiodo-L-tyrosine + NADPH + H+
- Rhea 27457: 3-iodo-L-tyrosine + iodide + NADP(+) = 3,5-diiodo-L-tyrosine + NADPH + H(+)
- ModelSEED rxn16363 (NADP+:L-tyrosine oxidoreductase (iodinating); 3,5-diiodo-L-tyrosine deiodinase; DEHAL1; R09522; iodotyrosine dehalogenase 1): NADP + I- + 3-Iodo-L-tyrosine = NADPH + L-Diiodotyrosine
